MNXR112065: iodide peroxidase

Reaction: 2 Thyroglobulin 3,5-diiodotyrosine + H2O2 = Thyroglobulin dehydroalanine + Thyroglobulin L-thyroxine + 2 H2O
Mass and charge balanced.
EC numbers: 1.11.1.8 (iodide peroxidase)

The same reaction in each source database:
- KEGG R08523: 2 [Thyroglobulin]-3,5-diiodo-L-tyrosine + Hydrogen peroxide <=> [Thyroglobulin]-L-thyroxine + Thyroglobulin dehydroalanine + 2 H2O
